MNXR120989: reaction in the MetaNetX namespace

Reaction: 2,6-Diethylaniline = aniline
Not balanced or not checked.
Compounds:
- 2,6-Diethylaniline (MNXM34607; keggC:C11001), C10H15N, charge 0, SMILES CCC1=CC=CC(CC)=C1N
- aniline (MNXM741; chebi:17296), C6H7N, charge 0, SMILES NC1=CC=CC=C1

The same reaction in each source database:
- MetaCyc RXN-17542: 2,6-diethylaniline => aniline
- ModelSEED rxn44462: DEA = Aniline
